Organism: Bacillus cereus (strain AH187)

Member: Phospho-N-acetylmuramoyl-pentapeptide-transferase, gene mraY (BCAH187_A3966), UniProt B7HM34, EC 2.7.8.13
  UDP-N-acetyl-alpha-D-muramoyl-L-alanyl-gamma-D-glutamyl-meso-2,6-diaminopimeloyl-D-alanyl-D-alanine + di-trans,octa-cis-undecaprenyl phosphate = di-trans,octa-cis-undecaprenyl diphospho-N-acetyl-alpha-D-muramoyl-L-alanyl-D-glutamyl-meso-2,6-diaminopimeloyl-D-alanyl-D-alanine + UMP [RHEA:28386]
  Cofactors: Mg(2+)
  Location: Cell membrane; Multi-pass membrane protein
  Evidence for the pathway: by sequence model
Member: UDP-N-acetylmuramate--L-alanine ligase, gene murC (BCAH187_A4821), UniProt B7HSM3, EC 6.3.2.8
  UDP-N-acetyl-alpha-D-muramate + L-alanine + ATP = UDP-N-acetyl-alpha-D-muramoyl-L-alanine + ADP + phosphate + H(+) [RHEA:23372]
  Location: Cytoplasm
  Function: Cell wall formation.
  Evidence for the pathway: by sequence model
Member: UDP-N-acetylmuramoylalanine--D-glutamate ligase, gene murD (BCAH187_A3965), UniProt B7HM33, EC 6.3.2.9
  UDP-N-acetyl-alpha-D-muramoyl-L-alanine + D-glutamate + ATP = UDP-N-acetyl-alpha-D-muramoyl-L-alanyl-D-glutamate + ADP + phosphate + H(+) [RHEA:16429]
  Location: Cytoplasm
  Function: Cell wall formation. Catalyzes the addition of glutamate to the nucleotide precursor UDP-N-acetylmuramoyl-L-alanine (UMA).
  Evidence for the pathway: by sequence model

Pathway: peptidoglycan biosynthesis (cell wall biogenesis) in Bacillus cereus (strain AH187).
